polyphosphate--glucose phosphotransferase
Rhea reaction RHEA:22036

Enzyme classification: EC 2.7.1.63, polyphosphate--glucose phosphotransferase
Equation: [phosphate](n) + D-glucose = [phosphate](n-1) + D-glucose 6-phosphate + H(+)
Left side:
- [phosphate](n): POLYMER:9859; formula HO(O3P)n, charge (-1)(-1)n; polymer of CHEBI:16838
- D-glucose [D-glucopyranose]: CHEBI:4167; formula C6H12O6, charge 0; SMILES OC[C@H]1OC(O)[C@H](O)[C@@H](O)[C@@H]1O
Right side:
- [phosphate](n-1): POLYMER:14279; formula HO(O3P)n-1, charge (-1)(-1)n-1; polymer of CHEBI:16838
- D-glucose 6-phosphate [D-glucopyranose 6-phosphate(2−)]: CHEBI:61548; formula C6H11O9P, charge -2; SMILES O=P([O-])([O-])OC[C@H]1OC(O)[C@H](O)[C@@H](O)[C@@H]1O
- H(+) [hydron]: CHEBI:15378; formula H, charge 1; SMILES [H+]
Status: approved, chemically balanced.
Gene Ontology function: GO:0047330 polyphosphate-glucose phosphotransferase activity
Cross-references: MetaCyc 2.7.1.63-RXN; KEGG R02185

Enzymes curated in Swiss-Prot (4 proteins, 4 organisms):
- Mycobacterium tuberculosis (strain ATCC 25177 / H37Ra): ppgK, Polyphosphate glucokinase (A5U654; experimental; PMID:8381043, PMID:8703950)
- Mycobacterium tuberculosis (strain ATCC 25618 / H37Rv): ppgK, Polyphosphate glucokinase (P9WIN1; experimental; PMID:8617763)
- Mycobacterium leprae (strain TN): ppgK, Polyphosphate glucokinase (Q49988; by similarity)
- Mycobacterium tuberculosis (strain CDC 1551 / Oshkosh): ppgK, Polyphosphate glucokinase (P9WIN0; by similarity)

Literature: PMID:8703950, PMID:3007458, PMID:15377666
